Lycopene biosynthesis in Capsicum annuum (Capsicum pepper)

Class: Carotenoid biosynthesis

Member: 15-cis-phytoene desaturase, chloroplastic/chromoplastic, gene PDS, UniProt P80093, EC 1.3.5.5
  2 a plastoquinone + 15-cis-phytoene = 9,9',15-tri-cis-zeta-carotene + 2 a plastoquinol [RHEA:30287] PMID:1396714, PMID:15503129
  a plastoquinone + 15-cis-phytoene = 15,9'-di-cis-phytofluene + a plastoquinol [RHEA:46152] PMID:1396714, PMID:15503129
  15,9'-di-cis-phytofluene + a plastoquinone = 9,9',15-tri-cis-zeta-carotene + a plastoquinol [RHEA:46156] PMID:1396714, PMID:15503129
  Cofactors: FAD
  Regulation: Inhibited by the herbicides metflurazon, difunone, fluridone and diflufenican.
  Location: Plastid, chloroplast. Plastid, chromoplast. Membrane; Peripheral membrane protein
Member: Zeta-carotene desaturase, chloroplastic/chromoplastic, gene ZDS, UniProt Q9SMJ3, EC 1.3.5.6
  9,9'-di-cis-zeta-carotene + 2 a quinone = 7,7',9,9'-tetra-cis-lycopene + 2 a quinol [RHEA:30955] PMID:10491195, PMID:15503129
  Cofactors: decylplastoquinone, 6-decylubiquinone
  Location: Plastid, chloroplast. Plastid, chromoplast
